Pathway: glycolysis
Organism: Lactococcus lactis subsp. lactis (strain IL1403) (Streptococcus lactis)

Class: Carbohydrate degradation

Sub-pathway: D-glyceraldehyde 3-phosphate and glycerone phosphate from D-glucose
Step 2 of 4: Glucose-6-phosphate isomerase, gene pgi (LL2168), UniProt P81181, EC 5.3.1.9
  alpha-D-glucose 6-phosphate = beta-D-fructose 6-phosphate [RHEA:11816]
  Location: Cytoplasm
  Evidence for the pathway: by sequence model
Step 3 of 4: ATP-dependent 6-phosphofructokinase, gene pfkA (LL1333), UniProt P0DOB5, EC 2.7.1.11
  beta-D-fructose 6-phosphate + ATP = beta-D-fructose 1,6-bisphosphate + ADP + H(+) [RHEA:16109]
  Cofactors: Mg(2+)
  Regulation: Allosterically activated by ADP and other diphosphonucleosides, and allosterically inhibited by phosphoenolpyruvate.
  Location: Cytoplasm
  Evidence for the pathway: by sequence model

Sub-pathway: D-glyceraldehyde 3-phosphate from glycerone phosphate
Step 1 of 1: Triosephosphate isomerase, gene tpiA (LL1134), UniProt P50918, EC 5.3.1.1
  D-glyceraldehyde 3-phosphate = dihydroxyacetone phosphate [RHEA:18585]
  Location: Cytoplasm
  Evidence for the pathway: by sequence model

Sub-pathway: pyruvate from D-glyceraldehyde 3-phosphate
Step 1 of 5: Glyceraldehyde-3-phosphate dehydrogenase, gene gap (LL0559), UniProt P52987, EC 1.2.1.12
  D-glyceraldehyde 3-phosphate + phosphate + NAD(+) = (2R)-3-phospho-glyceroyl phosphate + NADH + H(+) [RHEA:10300]
  Location: Cytoplasm
  Function: Catalyzes the oxidative phosphorylation of glyceraldehyde 3-phosphate (G3P) to 1,3-bisphosphoglycerate (BPG) using the cofactor NAD. The first reaction step involves the formation of a hemiacetal intermediate between G3P and a cysteine residue, and this hemiacetal intermediate is then oxidized to a thioester, with concomitant reduction of NAD to NADH. The reduced NADH is then exchanged with the second NAD, and the thioester is attacked by a nucleophilic inorganic phosphate to produce BPG.
  Evidence for the pathway: curator inference
Step 2 of 5: Phosphoglycerate kinase, gene pgk (LL0245), UniProt Q9CIW1, EC 2.7.2.3
  (2R)-3-phosphoglycerate + ATP = (2R)-3-phospho-glyceroyl phosphate + ADP [RHEA:14801]
  Location: Cytoplasm
Step 3 of 5: 2,3-bisphosphoglycerate-dependent phosphoglycerate mutase, gene gpmA (LL0336), UniProt Q9CIM0, EC 5.4.2.11
  (2R)-2-phosphoglycerate = (2R)-3-phosphoglycerate [RHEA:15901]
  Evidence for the pathway: by sequence model
Step 4 of 5: Enolase 1, gene eno1 (LL0644), UniProt Q9CHS7, EC 4.2.1.11
  (2R)-2-phosphoglycerate = phosphoenolpyruvate + H2O [RHEA:10164]
  Cofactors: Mg(2+)
  Location: Cytoplasm. Secreted. Cell surface
  Function: Catalyzes the reversible conversion of 2-phosphoglycerate (2-PG) into phosphoenolpyruvate (PEP). It is essential for the degradation of carbohydrates via glycolysis.
  Evidence for the pathway: by sequence model
Step 4 of 5: Enolase 2, gene eno2 (LL0276), UniProt Q9CIT0, EC 4.2.1.11
  (2R)-2-phosphoglycerate = phosphoenolpyruvate + H2O [RHEA:10164]
  Cofactors: Mg(2+)
  Location: Cytoplasm. Secreted. Cell surface
  Function: Catalyzes the reversible conversion of 2-phosphoglycerate (2-PG) into phosphoenolpyruvate (PEP). It is essential for the degradation of carbohydrates via glycolysis.
  Evidence for the pathway: by sequence model
Step 5 of 5: Pyruvate kinase, gene pyk (LL1332), UniProt Q07637, EC 2.7.1.40
  pyruvate + ATP = phosphoenolpyruvate + ADP + H(+) [RHEA:18157]
  Cofactors: Mg(2+), K(+)
  Regulation: Regulated by phosphoenolpyruvate substrate and is allosterically activated by ribose-5-phosphate, AMP and other nucleoside monophosphates but not by fructose-1,6-bisphosphate.
